CHST13 (Homo sapiens): relations recorded in Comparative Toxicogenomics Database

CHST13 is affected by Lactic Acid [PMID 30851411]; N-nitrosodiethylamine [PMID 21527772]; S-(1,2-dichlorovinyl)-L-cysteine [PMID 35811015]; aflatoxin B1 [PMID 20106945, 27153756, 30157460]; benzo[a]pyrene [PMID 26238291, 27901495, 30157460, 32234424]; bisphenol A [PMID 30903817]; cadmium dichloride [PMID 26472689]; cyclosporin A [PMID 20106945, 25562108]; hydralazine [PMID 17183730]; lipopolysaccharide [PMID 35811015]; paracetamol [PMID 29067470]; quercetin [PMID 21632981]; sulforaphane [PMID 31838189]; tebuconazole [PMID 30458266]; triclosan [PMID 30510588]; urethane [PMID 28818685]; valproic acid [PMID 17183730, 28001369, 29154799, 35594946].